GLYCTK (glycerate kinase)
Signalling relations curated in SPIKE. Organism: Homo sapiens.

Interacts with: TRIP13 (Y2H) [PMID 16189514]